A KEGG ortholog group

Reactions catalysed
- 3',5'-Cyclic GMP + H2O <=> GMP (R01234)
- 3',5'-Cyclic AMP + H2O <=> AMP (R00191)

Pathways
- Purine metabolism (map00230)
- Metabolic pathways (map01100)

Functional classification
- Enzymes > 3. Hydrolases > 3.1  Acting on ester bonds > 3.1.4  Phosphoric-diester hydrolases > 3.1.4.17  this ortholog

Name of this ortholog: 3',5'-cyclic-nucleotide phosphodiesterase
KEGG ortholog K07097
EC: 3.1.4.17

Cross-references
- COG: COG2404
- GO: 0004114

References
- Choi HP et al. Biochemical Characterization of Hypothetical Proteins from Helicobacter pylori. PLoS One 8:e66605 (2013) PMID:23825549
